Riboflavin biosynthesis in Bacillus cereus (strain B4264)

Class: Cofactor biosynthesis

Sub-pathway: 2-hydroxy-3-oxobutyl phosphate from D-ribulose 5-phosphate
Step 1 of 1: Riboflavin biosynthesis protein RibBA, gene ribBA (BCB4264_A4222), UniProt B7HAY4, EC 4.1.99.12, 3.5.4.25
  D-ribulose 5-phosphate = (2S)-2-hydroxy-3-oxobutyl phosphate + formate + H(+) [RHEA:18457]
  GTP + 4 H2O = 2,5-diamino-6-hydroxy-4-(5-phosphoribosylamino)-pyrimidine + formate + 2 phosphate + 3 H(+) [RHEA:23704]
  Cofactors: Mg(2+), Mn(2+), Zn(2+)
  Function: Catalyzes the conversion of D-ribulose 5-phosphate to formate and 3,4-dihydroxy-2-butanone 4-phosphate.
  Function: Catalyzes the conversion of GTP to 2,5-diamino-6-ribosylamino-4(3H)-pyrimidinone 5'-phosphate (DARP), formate and pyrophosphate.
  Evidence for the pathway: by sequence model

Sub-pathway: 5-amino-6-(D-ribitylamino)uracil from GTP
Step 1 of 4: Riboflavin biosynthesis protein RibBA, gene ribBA (BCB4264_A4222), UniProt B7HAY4, EC 4.1.99.12, 3.5.4.25
  D-ribulose 5-phosphate = (2S)-2-hydroxy-3-oxobutyl phosphate + formate + H(+) [RHEA:18457]
  GTP + 4 H2O = 2,5-diamino-6-hydroxy-4-(5-phosphoribosylamino)-pyrimidine + formate + 2 phosphate + 3 H(+) [RHEA:23704]
  Cofactors: Mg(2+), Mn(2+), Zn(2+)
  Function: Catalyzes the conversion of D-ribulose 5-phosphate to formate and 3,4-dihydroxy-2-butanone 4-phosphate.
  Function: Catalyzes the conversion of GTP to 2,5-diamino-6-ribosylamino-4(3H)-pyrimidinone 5'-phosphate (DARP), formate and pyrophosphate.
  Evidence for the pathway: by sequence model

Sub-pathway: riboflavin from 2-hydroxy-3-oxobutyl phosphate and 5-amino-6-(D-ribitylamino)uracil
Step 1 of 2: 6,7-dimethyl-8-ribityllumazine synthase, gene ribH (BCB4264_A4223), UniProt B7HAY5, EC 2.5.1.78
  (2S)-2-hydroxy-3-oxobutyl phosphate + 5-amino-6-(D-ribitylamino)uracil = 6,7-dimethyl-8-(1-D-ribityl)lumazine + phosphate + 2 H2O + H(+) [RHEA:26152]
  Evidence for the pathway: by sequence model
